Text mining of the figure suggests these Homo sapiens genes: NDUFA13, ADM, ATG7, MIR520B, CTNNB1, H19

Caption: Protective effects of APG on HCC. The combination of APG and ADM reverses the drug-resistant phenotype through various pathways. The combination of sorafenib and APG can reduce cell viability, induce apoptosis, and reduce the ability of cancer cells to migrate and invade. The combination of APG and paclitaxel inhibits the expression of HIF-1a and reverses the drug resistance induced by hypoxia. As a signal, APG can reduce the expression of Snai1 and NF-κB, reverse the elevation of EMT, increase cell adhesion, and inhibit the invasion and migration of HCC cells. APG downregulates H19 expression to inhibit the growth of liver cancer cells, inducing inactivation of the canonical Wnt/β-catenin signaling pathway. ADM: Adriamycin, APG: Apigenin, EMT: Epithelial-mesenchymal transition, HCC: Hepatocellular carcinoma.
Paper: Insights into the pharmacological and therapeutic effects of apigenin in liver injuries and diseases. Chenchen Bi, et al. Heliyon. 2023 May;9(5):e15609. PMC10151377, F3
Pathway figure: Insights into the pharmacological and therapeutic effects of apigenin in liver injuries and diseases
